Neuroinflammation of microglia polarization in intracerebral hemorrhage and its potential targets for intervention
Neuroinflammation of microglia polarization in intracerebral hemorrhage and its potential targets for intervention. Guoqiang Yang, et al. Front Mol Neurosci. 2022;15:1013706. PMC9592761, F3

Summary of targets for ICH microglial polarization. Different available interventions can be used to inhibit microglial neuroinflammation. The targets cover signaling pathway proteins, single proteins, genes, and miRNAs. Through modulating these targets, the M1 phenotype of microglia can be switched to the M2 phenotype.

Text mining of the figure suggests these Homo sapiens genes: ITGB8, ACHE, MTOR, GSK3B, PPARG, ATG7, ATG5
Text mining of the figure suggests these Mus musculus genes: Itgb8, Ache, Mtor, Mmp12, Atg7, Atg5
